Reaction: H2O + O2 + Ethanolamine <-> NH3 + H2O2 + Glycolaldehyde (SABIO-RK)
Pathways: Nitrogen metabolism
KEGG Reaction: R01469